Relations of Homo sapiens CELA3A in Comparative Toxicogenomics Database, through Pathway Commons
This database curates links between chemicals and genes. Its gene-to-gene pairs are inferred by rule, often only because both genes are linked to the same chemical, so the cited papers may not show a direct effect.

CELA3A is affected by (+)-catechin [PMID 24763279]; CGP 52608 [PMID 28238834]; benzo[a]pyrene [PMID 27901495]; sodium arsenite [PMID 29301061].
CELA3A is in a complex with RORA.